6-iodouridine 5'-monophosphate
Homo sapiens, Comparative Toxicogenomics Database, MeSH C518981

Interactions in context:
- 6-iodouridine 5'-monophosphate analog binds to and results in decreased activity of ODC1 protein (PMID 21417464)
